EC 1.14.13.81: magnesium-protoporphyrin IX monomethyl ester (oxidative) cyclase (BRENDA) (part 3 of 3)

Purification:
- cells are centrifuged, sonicated, cell debris removed by centrifugation, membrane fraction separated from the soluble fraction by ultracentrifugation, chlorosome fractioned by sucrose density gradient (15-45%), for SDS-PAGE chlorosome fraction is incubated in methanol, centrifuged, the pellet containing the chlorosome envelop is subjected to SDS-PAGE, protein identification by MALDI-TOF and liquid chromatography-tandem mass spectrometry; Chloroflexus aurantiacus [Tang 2009]
- partial; Synechocystis sp. [Bollivar 1996]
- partial, soluble fraction; Cucumis sativus [Walker 1991]
- partially by chloroplast supernatant and membrane preparation of wild-type and recombinant mutant plants; Hordeum vulgare [Rzeznicka 2005]
- single-subunit O2-dependent cyclase AcsF, recombinant N-terminally His6-tagged enzyme from Escherichia coli strain C43(DE3) by nickel affinity chromatography and gel filtration; Rubrivivax gelatinosus [Chen 2021]

Renaturation:
- iron reconstitution step with ferrous ammonium sulphate to increase the occupancy of the iron-binding sites, the purified single-subunit O2-dependent cyclase AcsF activity is reconstituted using a tricomponent electron transfer system consisting of NADPH, ferredoxin (Fd) and Fd:NADP+ reductase (FNR); Rubrivivax gelatinosus [Chen 2021]
- reconstitution of the enzyme system from a high-speed supernatant and a membrane pellet; Cucumis sativus [Wong 1984]

Application:
- synthesis (the Rhodobacter capsulatus kanamycin-resistant transposon bchE mutant strain DB575 is used for production of Mg-protoporphyrin IX monomethylester, method development, overview); Rhodobacter capsulatus [Gough 2007]

Names used:
- AcsF; Synechocystis sp. PCC 6803, Cereibacter sphaeroides, Rhodopseudomonas palustris, Bradyrhizobium sp., Rhodomicrobium vannielii, Sphingomonas sp., Methylobacterium sp., Roseovarius sp., Methylocella silvestris, Methylobacterium radiotolerans, Methylorubrum extorquens, Dinoroseobacter shibae, Jannaschia sp. CCS1, Yoonia vestfoldensis, Roseobacter denitrificans, Roseobacter litoralis, Roseobacter sp., Rhodobacter sp., Erythrobacter sp., gamma proteobacterium HIMB55, Citromicrobium bathyomarinum, Brevundimonas subvibrioides, Rubrivivax gelatinosus, Rubrivivax benzoatilyticus, Methyloversatilis universalis, Limnohabitans sp., Congregibacter litoralis, gammaproteobacteria, Acidiphilium multivorum, Rhodospirillum centenum, Methylorubrum populi, Ahrensia sp. R2A130, Agrobacterium albertimagni, Hoeflea phototrophica, Roseibium alexandrii, Synechocystis sp., Tripidium arundinaceum [Minamizaki 2008, Boldareva-Nuianzina 2013, Hollingshead 2012, Lakshmi 2014, Chen 2021]
- AcsF protein; Chloroflexus aurantiacus [Tang 2009]
- AcsF protein (previously named orf358); Rubrivivax gelatinosus [Liu 2008]
- aerobic Mg-protoporphyrin IX monomethyl ester cyclase; Hordeum vulgare, Arabidopsis thaliana [Rzeznicka 2005, Bang 2008]
- ATZIP protein; Arabidopsis thaliana [Liu 2008]
- BChE; Synechocystis sp. PCC 6803, Rhodobacter capsulatus, Rhodospirillum rubrum [Minamizaki 2008, Gough 2007, Gray 2007]
- BNZIP protein; Brassica napus [Liu 2008]
- CHL27; Arabidopsis thaliana [Bang 2008]
- CHL27 (a subunit of the Mg protoporphyrin monomethylester cyclase which is required for the enzyme reaction); Nicotiana tabacum [Albus 2012]
- CHL27 protein; Arabidopsis thaliana [Liu 2008]
- CHL27 protein (Arabidopsis thaliana); Arabidopsis thaliana [Liu 2008]
- CRD1; Chlamydomonas reinhardtii, Hordeum vulgare [Liu 2008, Stuart 2020]
- Crd1 protein (Chlamydomonas reinhardtii, first identified as gene in response to copper deficiency, one of two isozymes); Chlamydomonas reinhardtii [Liu 2008]
- CSZIP protein; Cucumis sativus [Liu 2008]
- Cth1 protein (copper target homolog 1, isoenzyme to Crd1); Chlamydomonas reinhardtii [Liu 2008]
- CycI; Synechocystis sp. PCC 6803 [Hollingshead 2016]
- LCAA (a subunit of the Mg protoporphyrin monomethylester cyclase which is required for the stability of the enzyme); Nicotiana tabacum [Albus 2012]
- LOC_Os01g17170 (locus name); Oryza sativa Japonica Group [Wang 2017]
- magnesium protoporphyrin IX monomethyl ester cyclase; Tripidium arundinaceum [Lakshmi 2014]
- magnesium protoporphyrin monomethylester oxidative cyclase; Synechocystis sp. [Hollingshead 2012]
- magnesium-protoporphyrin IX monomethyl ester (oxidative) cyclase; Chloroflexus aurantiacus [Tang 2009]
- magnesium-protoporphyrin IX monomethyl ester cyclase; Nicotiana tabacum, Cucumis sativus, Oryza sativa, Hordeum vulgare, Rosa davurica, Salix babylonica, Spinacia oleracea, Triticum aestivum, Trifolium repens, Arabidopsis thaliana, Chlamydomonas reinhardtii, Rubrivivax gelatinosus, Ipomoea nil, Brassica napus, Phyllostachys edulis [Liu 2008, Yang 2015, Kong 2016, Sheng 2017]
- Mg protoporphyrin monomethylester cyclase; Nicotiana tabacum, Arabidopsis thaliana [Albus 2012, Schlicke 2014]
- Mg-protoporphyrin IX methyl ester cyclase; Synechocystis sp. PCC 6803 [Hollingshead 2016]
- Mg-protoporphyrin IX monomethyl ester cyclase; Hordeum vulgare, Oryza sativa Japonica Group, Rubrivivax gelatinosus [Gadjieva 2005, Bollivar 2014, Wang 2017, Chen 2021, Li 2019, Stuart 2020]
- Mg-protoporphyrin IX monomethylester cyclase system; Synechocystis sp. PCC 6803 [Minamizaki 2008]
- Mg-protoporphyrin monomethylester cyclase; Cereibacter sphaeroides, Rhodopseudomonas palustris, Bradyrhizobium sp., Rhodomicrobium vannielii, Sphingomonas sp., Methylobacterium sp., Roseovarius sp., Methylocella silvestris, Methylobacterium radiotolerans, Methylorubrum extorquens, Dinoroseobacter shibae, Jannaschia sp. CCS1, Yoonia vestfoldensis, Roseobacter denitrificans, Roseobacter litoralis, Roseobacter sp., Rhodobacter sp., Erythrobacter sp., gamma proteobacterium HIMB55, Citromicrobium bathyomarinum, Brevundimonas subvibrioides, Rubrivivax gelatinosus, Rubrivivax benzoatilyticus, Methyloversatilis universalis, Limnohabitans sp., Congregibacter litoralis, gammaproteobacteria, Acidiphilium multivorum, Rhodospirillum centenum, Methylorubrum populi, Ahrensia sp. R2A130, Agrobacterium albertimagni, Hoeflea phototrophica, Roseibium alexandrii [Boldareva-Nuianzina 2013]
- MgPME cyclase; Nicotiana tabacum, Cucumis sativus, Oryza sativa, Hordeum vulgare, Rosa davurica, Salix babylonica, Spinacia oleracea, Triticum aestivum, Trifolium repens, Arabidopsis thaliana, Chlamydomonas reinhardtii, Rubrivivax gelatinosus, Ipomoea nil, Brassica napus, Synechocystis sp., Tripidium arundinaceum, Synechocystis sp. PCC 6803 [Liu 2008, Hollingshead 2012, Lakshmi 2014, Hollingshead 2016, Kong 2016, Chen 2021]
- MgPME oxidative cyclase; Arabidopsis thaliana [Schlicke 2014]
- MPE cyclase; Hordeum vulgare [Stuart 2020]
- MPE cyclase system; Synechocystis sp. PCC 6803 [Minamizaki 2008]
- MPE-cyclase; Rhodospirillum rubrum [Gray 2007]
- MPEC; Hordeum vulgare, Phyllostachys edulis, Oryza sativa Japonica Group, Oryza sativa [Bollivar 2014, Yang 2015, Wang 2017, Sheng 2017, Li 2019]
- MPEC gene product; Nicotiana tabacum, Cucumis sativus, Oryza sativa, Hordeum vulgare, Rosa davurica, Salix babylonica, Spinacia oleracea, Triticum aestivum, Trifolium repens, Arabidopsis thaliana, Chlamydomonas reinhardtii, Rubrivivax gelatinosus, Ipomoea nil, Brassica napus [Liu 2008]
- MPME cyclase; Oryza sativa [Sheng 2017]
- NTZIP protein; Nicotiana tabacum [Liu 2008]
- O2-dependent Mg-protoporphyrin monomethyl ester cyclase; Rubrivivax gelatinosus [Chen 2021]
- OsCRD1; Oryza sativa Japonica Group [Wang 2017]
- OSZIP protein; Oryza sativa [Liu 2008]
- oxygen-dependent Mg-protoporphyrin IX monomethylester cyclase system; Synechocystis sp. PCC 6803 [Minamizaki 2008]
- oxygen-independent Mg-protoporphyrin IX monomethylester cyclase system; Synechocystis sp. PCC 6803 [Minamizaki 2008]
- PeMPEC; Phyllostachys edulis [Yang 2015]
- PNZIP protein; Ipomoea nil [Liu 2008]
- RDZIP protein; Rosa davurica [Liu 2008]
- rice copper response defect 1 (i.e. OsCRD1, a putative subunit of enzyme MPEC); Oryza sativa Japonica Group [Wang 2017]
- SBZIP protein; Salix babylonica [Liu 2008]
- Sll1214; Synechocystis sp. PCC 6803 [Hollingshead 2016]
- SOZIP protein; Spinacia oleracea [Liu 2008]
- TAZIP protein; Triticum aestivum [Liu 2008]
- TRZIP protein; Trifolium repens [Liu 2008]
- XanL; Hordeum vulgare [Stuart 2020]
- Xantha-l; Hordeum vulgare [Liu 2008, Stuart 2020]
- YSL1; Oryza sativa Japonica Group [Li 2019]

Organism:
- Tripidium arundinaceum R9VYS6 [Lakshmi 2014]

References:
[Bollivar 1996] Bollivar, D.W.; Beale, S.I. The chlorophyll biosynthetic enzyme Mg-protoporphyrin IX monomethyl ester (oxidative) cyclase. Characterization and partial purification from Chlamydomonas reinhardtii and Synechocystis sp. PCC 6803 (1996), Plant Physiol., 112, 105-114.
[Walker 1991] Walker, C.J.; Castelfranco, P.A.; Whyte, B.J. Synthesis of divinyl protochlorophyllide. Enzymological properties of the magnesium-protoporphyrin IX monomethyl ester oxidative cyclase system (1991), Biochem. J., 276, 691-697.
[Wong 1984] Wong, Y.S.; Castelfranco, P.A. Resolution and reconstitution of magnesium-protoporphyrin IX monomethyl ester (oxidative) cyclase, the enzyme system responsible for the formation of the chlorophyll isocyclic ring (1984), Plant Physiol., 75, 658-661.
[Gadjieva 2005] Gadjieva, R.; Axelsson, E.; Olsson, U.; Hansson, M. Analysis of gun phenotype in barley magnesium chelatase and Mg-protoporphyrin IX monomethyl ester cyclase mutants (2005), Plant Physiol. Biochem., 43, 901-908.
[Rzeznicka 2005] Rzeznicka, K.; Walker, C.J.; Westergren, T.; Kannangara, C.G.; von Wettstein, D.; Merchant, S.; Gough, S.P.; Hansson, M. Xantha-l encodes a membrane subunit of the aerobic Mg-protoporphyrin IX monomethyl ester cyclase involved in chlorophyll biosynthesis (2005), Proc. Natl. Acad. Sci. USA, 102, 5886-5891.
[Minamizaki 2008] Minamizaki, K.; Mizoguchi, T.; Goto, T.; Tamiaki, H.; Fujita, Y. Identification of two homologous genes, chlAI and chlAII, that are differentially involved in isocyclic ring formation of chlorophyll a in the Cyanobacterium Synechocystis sp. PCC 6803 (2008), J. Biol. Chem., 283, 2684-2692.
[Gough 2007] Gough, S.P.; Rzeznicka, K.; Peterson Wulff, R.; Francisco, J.d.; Hansson, A.; Jensen, P.E.; Hansson, M. A new method for isolating physiologically active Mg-protoporphyrin monomethyl ester, the substrate of the cyclase enzyme of the chlorophyll biosynthetic pathway (2007), Plant Physiol. Biochem., 45, 932-936.
[Gray 2007] Gray, M.J.; Escalante-Semerena, J.C. Single-enzyme conversion of FMNH2 to 5,6-dimethylbenzimidazole, the lower ligand of B12 (2007), Proc. Natl. Acad. Sci. USA, 104, 2921-2926.
[Tang 2009] Tang, K.H.; Wen, J.; Li, X.; Blankenship, R.E. Role of the AcsF protein in Chloroflexus aurantiacus (2009), J. Bacteriol., 191, 3580-3587.
[Liu 2008] Liu, H.; Zheng, C. MPEC: An important gene in the chlorophyll biosynthesis pathway in photosynthetic organisms (2008), Photosynthetica, 46, 321-328.
[Bang 2008] Bang, W.Y.; Jeong, I.S.; Kim, D.W.; Im, C.H.; Ji, C.; Hwang, S.M.; Kim, S.W.; Son, Y.S.; Jeong, J.; Shiina, T.; Bahk, J.D. Role of Arabidopsis CHL27 protein for photosynthesis, chloroplast development and gene expression profiling (2008), Plant Cell Physiol., 49, 1350-1363.
[Boldareva-Nuianzina 2013] Boldareva-Nuianzina, E.N.; Blahova, Z.; Sobotka, R.; Koblizek, M. Distribution and origin of oxygen-dependent and oxygen-independent forms of Mg-protoporphyrin monomethylester cyclase among phototrophic proteobacteria (2013), Appl. Environ. Microbiol., 79, 2596-2604.
[Hollingshead 2012] Hollingshead, S.; Kopeca, J.; Jackson, P.; Canniffe, D.; Davison, P.; Dickman, M.; Sobotkas, R.; Hunter, C. Conserved chloroplast open-reading frame ycf54 is required for activity of the magnesium protoporphyrin monomethylester oxidative cyclase in Synechocystis PCC 6803 (2012), J. Biol. Chem., 287, 27823-27833.
[Albus 2012] Albus, C.A.; Salinas, A.; Czarnecki, O.; Kahlau, S.; Rothbart, M.; Thiele, W.; Lein, W.; Bock, R.; Grimm, B.; Schoettler, M.A. LCAA, a novel factor required for magnesium protoporphyrin monomethylester cyclase accumulation and feedback control of aminolevulinic acid biosynthesis in tobacco (2012), Plant Physiol., 160, 1923-1939.
[Lakshmi 2014] Lakshmi, K.; Suresha, G. Molecular cloning and sequence analysis of novel aerobic cyclase system, Fe-containing subunit (ACSF) coding gene from Erianthus arundinaceus (2014), Ann. Biol., 30, 15-20 .
[Bollivar 2014] Bollivar, D.; Braumann, I.; Berendt, K.; Gough, S.P.; Hansson, M. The Ycf54 protein is part of the membrane component of Mg-protoporphyrin IX monomethyl ester cyclase from barley (Hordeum vulgare L.) (2014), FEBS J., 281, 2377-2386 .
[Hollingshead 2016] Hollingshead, S.; Kopecna¡, J.; Armstrong, D.; Bucinska, L.; Jackson, P.; Chen, G.; Dickman, M.; Williamson, M.; Sobotka, R.; Hunter, C. Synthesis of chlorophyll-binding proteins in a fully segregated DELTAycf54 strain of the cyanobacterium Synechocystis PCC 6803 (2016), Front. Plant Sci., 7, 292 .
[Schlicke 2014] Schlicke, H.; Hartwig, A.S.; Firtzlaff, V.; Richter, A.S.; Glaesser, C.; Maier, K.; Finkemeier, I.; Grimm, B. Induced deactivation of genes encoding chlorophyll biosynthesis enzymes disentangles tetrapyrrole-mediated retrograde signaling (2014), Mol. Plant, 7, 1211-1227 .
[Yang 2015] Yang, L.; Lou, Y.; Peng, Z.; Zhao, H.; Sun, H.; Gao, Z. Molecular characterization and primary functional analysis of PeMPEC, a magnesium-protoporphyrin IX monomethyl ester cyclase gene of bamboo (Phyllostachys edulis) (2015), Plant Cell Rep., 34, 2001-2011 .
[Kong 2016] Kong, W.; Yu, X.; Chen, H.; Liu, L.; Xiao, Y.; Wang, Y.; Wang, C.; Lin, Y.; Yu, Y.; Wang, C.; Jiang, L.; Zhai, H.; Zhao, Z.; Wan, J. The catalytic subunit of magnesium-protoporphyrin IX monomethyl ester cyclase forms a chloroplast complex to regulate chlorophyll biosynthesis in rice (2016), Plant Mol. Biol., 92, 177-191 .
[Wang 2017] Wang, X.; Huang, R.; Quan, R. Mutation in Mg-protoporphyrin IX monomethyl ester cyclase decreases photosynthesis capacity in Rice (2017), PLoS ONE, 12, e0171118 .
[Sheng 2017] Sheng, Z.; Lv, Y.; Li, W.; Luo, R.; Wei, X.; Xie, L.; Jiao, G.; Shao, G.; Wang, J.; Tang, S.; Hu, P. Yellow-Leaf 1 encodes a magnesium-protoporphyrin IX monomethyl ester cyclase, involved in chlorophyll biosynthesis in rice (Oryza sativa L.) (2017), PLoS ONE, 12, e0177989 .
[Chen 2021] Chen, G.E.; Adams, N.B.P.; Jackson, P.J.; Dickman, M.J.; Hunter, C.N. How the O2-dependent Mg-protoporphyrin monomethyl ester cyclase forms the fifth ring of chlorophylls (2021), Nat. plants, 7, 365-375 .
[Li 2019] Li, C.; Ma, F.; Jiao, R.; Chen, C.; Wang, Q.; Xiao, F.; Sun, C.; Deng, X.; Dong, C.; Wang, P. Mutation in Mg-protoporphyrin IX monomethyl ester cyclase causes yellow and spotted leaf phenotype in rice (2019), Plant Mol. Biol. Rep., 37, 253-264 .
[Stuart 2020] Stuart, D.; Sandstroem, M.; Youssef, H.M.; Zakhrabekova, S.; Jensen, P.E.; Bollivar, D.W.; Hansson, M. Aerobic barley Mg-protoporphyrin IX monomethyl ester cyclase is powered by electrons from ferredoxin (2020), Plants (Basel), 9, 1157 .